EEF1D
Type: protein
Organism: Homo sapiens
Identifier: P29692
Protein name: Elongation factor 1-delta

Targets:
EEF1D is a component of EEF1B complex (complex). PMID 23699257
EEF1D represses the expression of ITGA7 by transcriptional regulation. PMID 16129691